EC 3.4.17.23: angiotensin-converting enzyme 2

Reaction catalysed:
- angiotensin II + H2O = angiotensin-(1-7) + L-phenylalanine
Other names: ACE2; angiotensin converting enzyme 2; angiotensin converting enzyme-2
Comments:
- A transmembrane glycoprotein with an extracellular catalytic domain.
- Angiotensin-converting enzyme 2 functions as a carboxypeptidase, cleaving a single C-terminal residue from a distinct range of substrates.
- Catalytic efficiency is 400-fold higher with angiotensin II (1-8) as a substrate than with angiotensin I (1-10).
- Angiotensin-converting enzyme 2 also efficiently hydrolyzes des-Arg(9)-bradykinin, but it does not hydrolyze bradykinin.
- Belongs to peptidase family M2.
Class: Hydrolases (EC 3.-.-.-) > Acting on peptide bonds (peptidases) (EC 3.4.-.-) > Metallocarboxypeptidases (EC 3.4.17.-)
Rhea reactions: angiotensin II + H2O = angiotensin-(1-7) + L-phenylalanine (RHEA:26554)
Cofactors recorded on its proteins: Zn(2+) (7), chloride (7)

Swiss-Prot proteins (7 in 7 organisms):
- Bos taurus (Bovine): ACE2 (Q58DD0)
- Felis catus (Cat) (Felis silvestris catus): ACE2 (Q56H28)
- Homo sapiens (Human): ACE2 (Q9BYF1)
- Mus musculus (Mouse): Ace2 (Q8R0I0)
- Paguma larvata (Masked palm civet): ACE2 (Q56NL1)
- Pongo abelii (Sumatran orangutan) (Pongo pygmaeus abelii): ACE2 (Q5RFN1)
- Rattus norvegicus (Rat): Ace2 (Q5EGZ1)
